Candidate Homo sapiens genes, from OCR of the figure and alias matching: GPI, G6PD, GAPDH, ME1, ME3, IDH1, PGD, MTHFD1, IDH2, MTHFD2, MNT

Caption: Overview of NADPH Production Pathways in Cells. This figure illustrates the various biochemical pathways involved in the synthesis of NADPH, a crucial coenzyme in cellular metabolism. Key pathways include the pentose phosphate pathway (PPP), the citric acid cycle, and fatty acid metabolism. The PPP, branching from glycolysis, is a major source of cytosolic NADPH, primarily through the action of enzymes like glucose-6-phosphate dehydrogenase (G6PD) and 6-phosphogluconate dehydrogenase (PGD). NADPH is also generated in the folate-mediated one-carbon metabolism, involving enzymes like methylene tetrahydrofolate dehydrogenases (MTHFD1, MTHFD2) and 10-formyl-THF dehydrogenases. Malic enzymes (MEs) and isocitrate dehydrogenases (IDH) further contribute to NADPH production, linking glycolysis with the Krebs cycle. Additionally, glutamine metabolism and nicotinamide nucleotide transhydrogenase (NNT) in mitochondrial membranes play pivotal roles in maintaining NADPH levels. This figure encapsulates the dynamic equilibrium between NADPH synthesis and consumption, essential for cellular redox balance and biosynthesis. Cartoon in Figure 2 was created with BioRender.com
Paper: NADPH Dynamics: Linking Insulin Resistance and β-Cells Ferroptosis in Diabetes Mellitus. Dong-Oh Moon, et al. Int J Mol Sci. 2024 Jan;25(1). PMC10779351, F2
Pathway figure: NADPH Production Pathways in Cells
